[butirosin acyl-carrier protein]---L-glutamate ligase
EC 6.2.1.39
Class: Ligases > Forming carbon-sulfur bonds > Acid-thiol ligases
Systematic name: [BtrI acyl-carrier protein]:L-glutamate ligase (ADP-forming)
Also called: [BtrI acyl-carrier protein]---L-glutamate ligase; BtrJ

Reaction
(1) ATP + L-glutamate + BtrI acyl-carrier protein = ADP + phosphate + L-glutamyl-[BtrI acyl-carrier protein]
(2) ATP + L-glutamate + 4-amino butanoyl-[BtrI acyl-carrier protein] = ADP + phosphate + 4-(gamma-L-glutamylamino)butanoyl-[BtrI acyl-carrier protein]

Reactions in KEGG
ATP + L-Glutamate + Acyl-carrier protein <=> ADP + Orthophosphate + gamma-L-Glutamyl-[acp] (R08905)
ATP + L-Glutamate + 4-Aminobutyryl-[acp] <=> ADP + Orthophosphate + 4-(gamma-L-Glutamylamino)butanoyl-[acp] (R08906)

Substrates
ATP; L-glutamate; BtrI acyl-carrier protein; 4-amino butanoyl-[BtrI acyl-carrier protein]

Products
ADP; phosphate; L-glutamyl-[BtrI acyl-carrier protein]; 4-(gamma-L-glutamylamino)butanoyl-[BtrI acyl-carrier protein]

Pathways
Neomycin, kanamycin and gentamicin biosynthesis (map00524)
Biosynthesis of secondary metabolites (map01110)

Comment
Catalyses two steps in the biosynthesis of the side chain of the aminoglycoside antibiotics of the butirosin family. The enzyme adds one molecule of L-glutamate to a dedicated acyl-carrier protein, and following decarboxylation of the product by EC 4.1.1.95, L-glutamyl-[BtrI acyl-carrier protein] decarboxylase, adds a second L-glutamate molecule. Requires Mg2+ or Mn2+, and activity is enhanced in the presence of Mn2+.

Orthologs
[BtrI acyl-carrier protein]--L-glutamate ligase (btrJ, K13559)

History
EC 6.2.1.39 created 2012

References
Li Y et al. Biosynthesis of the unique amino acid side chain of butirosin: possible protective-group chemistry in an acyl carrier protein-mediated pathway. Chem Biol 12:665-75 (2005) PMID:15975512
